Pathway: pyridoxine 5'-phosphate biosynthesis
Organism: Escherichia fergusonii (strain ATCC 35469 / DSM 13698 / CCUG 18766 / IAM 14443 / JCM 21226 / LMG 7866 / NBRC 102419 / NCTC 12128 / CDC 0568-73)

Class: Cofactor biosynthesis

Sub-pathway: pyridoxine 5'-phosphate from D-erythrose 4-phosphate
Step 1 of 5: D-erythrose-4-phosphate dehydrogenase, gene epd (EFER_2859), UniProt B7LPD5, EC 1.2.1.72
  D-erythrose 4-phosphate + NAD(+) + H2O = 4-phospho-D-erythronate + NADH + 2 H(+) [RHEA:12056]
  Location: Cytoplasm
  Function: Catalyzes the NAD-dependent conversion of D-erythrose 4-phosphate to 4-phosphoerythronate.
  Evidence for the pathway: by sequence model
Step 2 of 5: Erythronate-4-phosphate dehydrogenase, gene pdxB (EFER_0843), UniProt B7LLF0, EC 1.1.1.290
  4-phospho-D-erythronate + NAD(+) = (R)-3-hydroxy-2-oxo-4-phosphooxybutanoate + NADH + H(+) [RHEA:18829]
  Location: Cytoplasm
  Evidence for the pathway: by sequence model
Step 3 of 5: Phosphoserine aminotransferase, gene serC (EFER_1052), UniProt B7LN70, EC 2.6.1.52
  O-phospho-L-serine + 2-oxoglutarate = 3-phosphooxypyruvate + L-glutamate [RHEA:14329]
  4-(phosphooxy)-L-threonine + 2-oxoglutarate = (R)-3-hydroxy-2-oxo-4-phosphooxybutanoate + L-glutamate [RHEA:16573]
  Cofactors: pyridoxal 5'-phosphate
  Location: Cytoplasm
  Evidence for the pathway: by sequence model
Step 4 of 5: 4-hydroxythreonine-4-phosphate dehydrogenase, gene pdxA (EFER_0063), UniProt B7LVS5, EC 1.1.1.262
  4-(phosphooxy)-L-threonine + NAD(+) = 3-amino-2-oxopropyl phosphate + CO2 + NADH [RHEA:32275]
  Cofactors: Zn(2+), Mg(2+), Co(2+)
  Location: Cytoplasm
  Evidence for the pathway: by sequence model
